MetaCyc pathway: hypericin biosynthesis

5 reactions in ModelSEED biochemistry, ordered through shared intermediates.

1. rxn25350 | RXN-9072.c | O2 + emodin dianthrone <=> 2 H2O + 1,3,4,6,8,15-Hexahydroxy-10,13-dimethyl-dibenzo[a,o]perylene-7,16-dione
2. rxn25351 | RXN-9073.c | 1,3,4,6,8,15-Hexahydroxy-10,13-dimethyl-dibenzo[a,o]perylene-7,16-dione <=> 2 H+ + Hypericin
3. rxn44325 | phenolic oxidative coupling protein | O2 + emodin dianthrone + Donor-H2 <=> 2 H2O + 2 H+ + Acceptor + 1,3,4,6,8,15-Hexahydroxy-10,13-dimethyl-dibenzo[a,o]perylene-7,16-dione
4. rxn46567 | unnamed reaction | O2 + 1,3,4,6,8,15-Hexahydroxy-10,13-dimethyl-dibenzo[a,o]perylene-7,16-dione + Donor-H2 <=> 2 H2O + Hypericin + Acceptor
5. rxn44893 | unnamed reaction | H2O + emodin dianthrone => Emodin + 1,3,8-Trihydroxy-6-methylanthrone

Classes: Quinone Secondary Metabolite Biosynthesis; Phenylpropanoid Derivative Biosynthesis; Secondary Metabolite Biosynthesis